Curated chemical-gene interactions, Comparative Toxicogenomics Database
Organism: Phoxinus keumkang

The compound results in increased expression of mRNA:
- HPXA (PMID 29542267)

Compound: Cadmium Chloride (MeSH D019256)
